Possible Homo sapiens genes, matched automatically to the figure's text: STAT3, TLR2, TLR4, MYD88

Caption: Activation of myeloid differentiation primary response protein 88 (MYD88) signalling by mycobacteria (at least in part through TLR2) induces CCAAT/enhancer-binding protein β (C/EBPβ)-mediated induction of interleukin-6 (IL-6), IL-10, and granulocyte colony-stimulating factor (GCSF) production. These signal transducer and activator of transcription-3 (STAT3)-activating cytokines act in both autocrine and paracrine manners to induce arginase 1 (Arg1) expression which is partially dependent on C/EBPβ. The produced arginase can inhibit inducible nitric oxide synthase (iNOS) activity through competition for the common substrate arginine. The MYD88 pathway for arginase production was shown to confer a survival benefit for mycobacteria in vivo and is thought to counteract pathways that activate nitric oxide production, such as TLR4.
Paper: Microbial manipulation of receptor crosstalk in innate immunity. George Hajishengallis, et al. Nat Rev Immunol. ;11(3):187-200. PMC3077082, Figure 6
Pathway figure: Microbial manipulation of receptor crosstalk in innate immunity
